Reaction: leukotriene A4 + H2O = (5S)-hydroperoxy-(6E,8Z,11Z,14Z)-eicosatetraenoate
Mass and charge balanced.
Compounds:
- leukotriene A4 (MNXM1371766; chebi:57463), C20H29O3, charge -1, SMILES CCCCC/C=C\C/C=C\C=C\C=C\[C@@H]1O[C@H]1CCCC(=O)[O-]
- H2O (WATER; mnx:WATER), H2O, charge 0, SMILES [H]O[H]
- (5S)-hydroperoxy-(6E,8Z,11Z,14Z)-eicosatetraenoate (MNXM730648; chebi:57450), C20H31O4, charge -1, SMILES CCCCC/C=C\C/C=C\C/C=C\C=C\[C@H](CCCC(=O)[O-])OO

The same reaction in each source database:
- BiGG: H2O H2O + Leukotriene A4 cytosol = 5-Hydroperoxy-6-trans-8,11,14-cis-eicosatetraenoate
- KEGG: 5(S)-HPETE <=> Leukotriene A4 + H2O
- Rhea: (5S)-hydroperoxy-(6E,8Z,11Z,14Z)-eicosatetraenoate = leukotriene A4 + H2O
- ModelSEED: 5(S)-HPETE = H2O + LTA4
- ModelSEED: (6E,8Z,11Z,14Z)-(5s)-5-hydroperoxycosa-6,8,11,14-tetraenoate = H2O + LTA4
- VMH: 5(S)-HPETE(1-) => Water + leukotriene A4(1-)

Names: Arachidonate 5-lipoxygenase; arachidonate:oxygen 5-oxidoreductase; R03058; (6E,8Z,11Z,14Z)-(5S)-5-hydroperoxyicosa-6,8,11,14-tetraenoate dehydratase; RXN-8647.c; arachidonate 5-lipoxygenase
EC numbers: 1.13.11.34 (arachidonate 5-lipoxygenase)
Source identifiers: BiGG ALOX52, KEGG R03058, Rhea 17961, ModelSEED rxn02193, ModelSEED rxn25054, VMH ALOX52
MetaNetX MNXR197871
